MNXR163185: UDP-N-acetyl-D-glucosamine 6-dehydrogenase

Reaction: UDP-2-acetamido-2-deoxy-alpha-D-glucuronate (MNXM1094412) + 2 NADH (MNXM10) = UDP-N-acetyl-alpha-D-glucosamine (MNXM1104529) + 2 NAD(+) (MNXM8) + H2O (WATER)
Not balanced or not checked.

The same reaction in each source database:
- BiGG UDPACGA6D (UDP-N-acetyl-D-glucosamine 6-dehydrogenase): 3 H+ + 2 Nicotinamide adenine dinucleotide - reduced + UDP-2-acetamido-2-deoxy-alpha-D-glucuronate = H2O H2O + 2 Nicotinamide adenine dinucleotide + UDP-N-acetyl-D-glucosamine
